EC 2.6.1.101: L-glutamine:3-amino-2,3-dideoxy-scyllo-inosose aminotransferase

Class: Transferases (EC 2.-.-.-) > Transferring nitrogenous groups (EC 2.6.-.-) > Transaminases (EC 2.6.1.-)
Reaction catalysed:
- 3-amino-2,3-dideoxy-scyllo-inosose + L-glutamine = 2-deoxystreptamine + 2-oxoglutaramate
Rhea reactions: 3-amino-2,3-dideoxy-scyllo-inosose + L-glutamine = 2-deoxystreptamine + 2-oxoglutaramate (RHEA:34151)
Comments:
- Involved in the biosynthetic pathways of several clinically important aminocyclitol antibiotics, including kanamycin, butirosin, neomycin and ribostamycin.
- Also catalyzes EC 2.6.1.100.
Cofactors recorded on its proteins: pyridoxal 5'-phosphate (11)
Pathways recorded on its proteins:
- Metabolic intermediate biosynthesis; 2-deoxystreptamine biosynthesis; 2-deoxystreptamine from D-glucose 6-phosphate (15)
- Antibiotic biosynthesis; gentamicin biosynthesis (2)
- Antibiotic biosynthesis; kanamycin biosynthesis (2)
- Antibiotic biosynthesis; tobramycin biosynthesis (2)
- Antibiotic biosynthesis; butirosin biosynthesis (1)
- Antibiotic biosynthesis; paromomycin biosynthesis (1)
- Antibiotic biosynthesis; neomycin biosynthesis (1)
- Antibiotic biosynthesis; lividomycin biosynthesis (1)
- Antibiotic biosynthesis; ribostamycin biosynthesis (1)

Swiss-Prot proteins (11 in 8 organisms):
- Micromonospora echinospora (Micromonospora purpurea): gtmD (Q70KD4), gntA (Q6QVU4)
- Niallia circulans (Bacillus circulans): btrR (Q8G8Y2)
- Streptoalloteichus tenebrarius (strain ATCC 17920 / DSM 40477 / JCM 4838 / CBS 697.72 / NBRC 16177 / NCIMB 11028 / NRRL B-12390 / A12253. 1 / ISP 5477) (Streptomyces tenebrarius): tobS2 (Q2MF12), tbmB (Q2MF17)
- Streptomyces fradiae (Streptomyces roseoflavus): neoB (Q53U20)
- Streptomyces kanamyceticus: kanD (Q6L733), kanB (Q6L739)
- Streptomyces lividus: livS (Q2MF71)
- Streptomyces paromomycinus (Streptomyces rimosus subsp. paromomycinus): parS (Q2MFP2)
- Streptomyces ribosidificus: rbmB (Q4R0W2)
